# Fe(3+) ions import ATP-binding protein FbpC (fbpC, b0262, UniProt P37009)

Organism: Escherichia coli K-12 MG1655
EC: 7.2.2.7
Location: Cell inner membrane; Peripheral membrane protein
General function: Involved in nucleotide binding
Specific function: Part of the ABC transporter complex FbpABC involved in Fe(3+) ions import. Responsible for energy coupling to the transport system

## Reactions
ADP + Phosphate + 4 Hydrogen ion + Heme + Nickel(2+) + Iron chelate + Taurine + Molybdate + Magnesium + Fe3+ + Potassium + Polyamine + vitamin B12 + Sulfate + glycerol-3-phosphate + Phosphonate + D-Maltose <=> Adenosine triphosphate + 3 Hydrogen ion + Water (R00086; PMID 21988831)
Adenosine triphosphate + Water + Fe(3+)(Out) => ADP + Inorganic phosphate + Fe(3+)(In)

## Metabolites
Adenosine triphosphate; ADP; Inorganic phosphate; Water

## Gene Ontology
Component: ATP-binding cassette (ABC) transporter complex; cell part; macromolecular complex; membrane; protein complex
Function: adenyl nucleotide binding; adenyl ribonucleotide binding; ATP binding; ATPase activity; binding; catalytic activity; hydrolase activity; hydrolase activity, acting on acid anhydrides; hydrolase activity, acting on acid anhydrides, catalyzing transmembrane movement of substances; hydrolase activity, acting on acid anhydrides, in phosphorus-containing anhydrides; nucleoside binding; nucleoside-triphosphatase activity; nucleotide binding; purine nucleoside binding; pyrophosphatase activity; transporter activity
Process: establishment of localization; transport

## References
PMID 9278503, PMID 16738553, PMID 8113168